Kinetic measurements of one enzymatic reaction
Mus musculus: With NAD(+) or NADP(+) as acceptor (EC 1.1.1), Akr1c21 (Q91WR5). Source: Characterization of 17alpha-hydroxysteroid dehydrogenase activity (17alpha-HSD) and its involvement in the biosynthesis of epitestosterone (PMID 16018803).
  - forward direction; tissue spleen; rate law Michaelis-Menten; recombinant; pH 7.3, 37 °C; concentration(NADPH) 0.01 M, Km(3beta-Hydroxyandrost-5-en-17-one) 3.5e-06 M, Vmax/Km(3beta-Hydroxyandrost-5-en-17-one) 0.001667 l s^-1, Vmax 6.667e-09 mol/s

Reaction: H+ + NADPH + 3beta-Hydroxyandrost-5-en-17-one <-> NADP+ + 5-Androstene-3beta,17alpha-diol (SABIO-RK)